Relations of Homo sapiens PPP1R8 in Comparative Toxicogenomics Database, through Pathway Commons
Pathway Commons computed the links between genes from records about chemicals. Many just mean that two genes share a chemical or a treatment in the cited papers.

PPP1R8 has its state changed by AQP7 [PMID 11972053, 32406909]; AQP9 [PMID 11972053, 19341753, 32406909]; AS3MT [PMID 28537708, 32406909]; CTSL [PMID 23968587, 32406909]; GSTO1 [PMID 16930657, 32406909]; PNP [PMID 12928150, 19248796, 32406909]; SLCO1B1 [PMID 16479312, 32406909].
PPP1R8 is affected by 2,2',4,4'-Tetrabromodiphenyl ether [PMID 31675489]; 2,3,7,8-tetrachlorodibenzodioxine [PMID 21570461, 22574217]; 2,4,6-tribromophenol [PMID 31675489]; 2,4-dibromophenyl 2,4,6-tribromophenyl ether [PMID 31675489]; arsenite(3-) [PMID 32406909]; atrazine [PMID 22378314]; benzo[a]pyrene [PMID 27901495]; bisphenol A [PMID 31675489]; cadmium atom [PMID 35301059]; copper(II) sulfate [PMID 19549813]; cylindrospermopsin [PMID 24921660]; decabromodiphenyl ether [PMID 31675489]; hydrogen peroxide [PMID 12419474]; ivermectin [PMID 32959892]; paracetamol [PMID 22230336]; tert-butyl hydroperoxide [PMID 12419474]; valproic acid [PMID 17292431, 19101580, 21427059, 22083351, 23179753, 25979313 and 1 more]; vorinostat [PMID 22083351].
PPP1R8 is in a complex with G3BP1.